# C30 Isoprenoids

SwissLipids class SLM:000508832.
Parent class: Isoprenoids
ChEBI: CHEBI:36615
Lipid structures in the class: 3